Possible Homo sapiens genes, matched automatically to the figure's text: LDHA, BPI, DAO, PDK1, POR, VHL, RHOD, CUL2, EPO, FBL, PFKL

Caption: Main targets of CDDP in the treatment of high-altitude heart disease are located in the HIF pathway.
Paper: Mechanisms and Molecular Targets of Compound Danshen Dropping Pill for Heart Disease Caused by High Altitude Based on Network Pharmacology and Molecular Docking. Jiayi Yan, et al. ACS Omega. 2021 Oct 19;6(41):26942-26951. PMC8529605, F5
Pathway figure: Mechanisms and Molecular Targets of Compound Danshen Dropping Pill for Heart Disease Caused by High Altitude Based on Network Pharmacology and Molecular Docking
